Pathway figure: Schematic of synergistic combination therapy targeting AB and p-Tau using CT-NP/H102 + CT-NP/NAP (2:1) for neuronal targeting [116]
Paper: Nanomaterials for Alzheimer’s disease: emerging strategies in diagnosis and therapy. Yue Na, et al. J Nanobiotechnology. 2026;24(NA). PMC13126975, F6

Caption: (a) Schematic of synergistic combination therapy targeting Aβ and p-Tau using CT-NP/H102 + CT-NP/NAP (2:1) for neuronal targeting [116]. (b) Schematic of FGL-NP(Cit)/HNSS intervening in AD via multiple pathogenic pathways by specifically targeting cholinergic neurons with elevated FGFR1 expression in AD lesions [117]. (c) An example of how CRT-CD47-NP-Nec-1 s transit through and impact microglia and neurons in AD brains [121]. (d) Schematic of the multi-pathway intervention mechanism of RPDA@Rb-A in AD [134]
